Regulon: CmeR regulon
Species: Campylobacter jejuni subsp. jejuni 81-176
Database: CollecTF
Regulator gene: Q0PBE2

Repressed targets (3):
Operon CJJ81176_0390 to CJJ81176_0388
  - CJJ81176_0390: site TGTAATAAATATTACA at NC_008787.1:340864-340879, Beta-gal reporter assay, EMSA, Visual sequence inspection, PMID 16936021
  - CJJ81176_0389
  - CJJ81176_0388
